Carbosulfan: biotransformation pathway (enviPath, EAWAG-SOIL)

The active substance (14C phenyl ring) carbosulfan was rapidly degraded to carbofuran under aerobic conditions (sandy clay loam : DT50 < 1 day; silt loam :DT50 ~ 5 days – No precise calculation) . The amount of carbofuran formed increased to 69.3-55-2% AR at maximum after 3-4 days. Minor metabolites were formed during the experiment (3-keto-carbofuran, 3-keto-7-phenol, 7-phenol). Mineralization was low (max level of 1.2-7.3 % AR). The amount of bound residues increased steadily up to approximately 34.4- 44.6% AR at day 28. (Markle, 1981a)